Causal activity model. Organism: Homo sapiens.

1. ubiquitin protein ligase activity, enabled by TRIM45 [direct assay: PMID 36681779]
   input: TAB2 [PMID 36681779]
   occurs in: cytoplasm [PMID 36681779]
   part of: protein K48-linked ubiquitination (part of proteasome-mediated ubiquitin-dependent protein catabolic process (part of negative regulation of inflammatory response)) [PMID 36681779]
   indirectly negatively regulates (-) step 2 (TAB2 molecular adaptor activity) [direct assay: PMID 36681779]

2. molecular adaptor activity, enabled by TAB2 [direct assay: PMID 36681779]
   input: MAP3K7 [PMID 36681779]
   occurs in: cytoplasm [PMID 36681779]
   part of: inflammatory response [PMID 36681779]
   directly positively regulates (+) step 3 (MAP3K7 MAP kinase kinase kinase activity) [direct assay: PMID 36681779]

3. MAP kinase kinase kinase activity, enabled by MAP3K7 [direct assay: PMID 11460167]
   occurs in: cytoplasm [PMID 12242293]
   part of: inflammatory response [PMID 34017102]

Gene products: MAP3K7, TAB2, TRIM45

Model: TRIM45-mediated degradation of TAB2 leading to inflammatory response inhibition (Human)